Organism: Methanospirillum hungatei JF-1 (strain ATCC 27890 / DSM 864 / NBRC 100397 / JF-1)

Sub-pathway: L-seryl-tRNA(Sec) from L-serine and tRNA(Sec)
Step 1 of 1: Serine--tRNA ligase, gene serS (Mhun_2507), UniProt Q2FS27, EC 6.1.1.11
  tRNA(Ser) + L-serine + ATP = L-seryl-tRNA(Ser) + AMP + diphosphate + H(+) [RHEA:12292]
  tRNA(Sec) + L-serine + ATP = L-seryl-tRNA(Sec) + AMP + diphosphate + H(+) [RHEA:42580]
  Location: Cytoplasm
  Function: Catalyzes the attachment of serine to tRNA(Ser). Is also able to aminoacylate tRNA(Sec) with serine, to form the misacylated tRNA L-seryl-tRNA(Sec), which will be further converted into selenocysteinyl-tRNA(Sec).
  Evidence for the pathway: by sequence model

Pathway: selenocysteinyl-tRNA(Sec) biosynthesis (aminoacyl-trna biosynthesis) in Methanospirillum hungatei JF-1 (strain ATCC 27890 / DSM 864 / NBRC 100397 / JF-1).
